Enzyme: cathepsin G
EC 3.4.21.20
Class: Hydrolases > Acting on peptide bonds (peptidases) > Serine endopeptidases
Also called: chymotrypsin-like proteinase; neutral proteinase

Reaction:
* Specificity similar to chymotrypsin C

Comment:
* From azurophil granules of polymorphonuclear leukocytes. In peptidase family S1 (trypsin family)

Orthologs:
* cathepsin G (CTSG, K01319): human CTSG

History:
* EC 3.4.21.20 created 1978

References:
* Barrett AJ. Cathepsin G. Methods Enzymol 80 Pt C:561-5 (1981) PMID:7341917
* Tanaka T et al. Human leukocyte cathepsin G. Subsite mapping with 4-nitroanilides, chemical modification, and effect of possible cofactors. Biochemistry 24:2040-7 (1985) PMID:4016099
* Hohn PA et al. Genomic organization and chromosomal localization of the human cathepsin G gene. J Biol Chem 264:13412-9 (1989) PMID:2569462
